Pathway figure: Multiplexed luciferase reporter and biochemical platform for fingerprinting molecular libraries
Paper: Identification of Therapeutic Small-Molecule Leads in Cultured Cells Using Multiplexed Pathway Reporter Readouts. Ozlem Kulak, et al. Methods Mol Biol. ;1263:3-14. PMC4313378, Fig. 1

Caption: A multiplexed luciferase reporter and biochemical platform for fingerprinting molecular libraries. A cell line transiently or stably harboring reporter plasmids for monitoring Wnt/β-catenin, p53, and Ras activity forms the basis for screening large molecular libraries to identify novel points of therapeutic intervention or detecting off-targeting effects of reagents. RL Renilla luciferase, FL firefly luciferase, CL Cypridina luciferase. SuperTopFlash reporter incorporates TCF/LEF-binding elements, thus reporting Wnt/β-catenin pathway activity []. The Elk-1 reporter system measures an output of Ras signaling and the pp53-TA-Luc plasmid reports TP53 activity. The Cytotox Fluor assay monitors the release of a cytoplasmic protease from cells with compromised membrane integrity. Molecular screening library reagents include small molecules and pooled siRNAs
